Different sources of EVs in the cancer-to-stroma communication network
The role of extracellular vesicles from different origin in the microenvironment of head and neck cancers. Changqing Xie, et al. Mol Cancer. 2019;18:83. PMC6451295, F3

Different sources of EVs in the cancer-to-stroma communication network. Stromal cells are not bystanders in the development of tumors. a Cancer-associated fibroblast (CAF)-derived EVs loaded with TβRII and MFAP5, which reactivate the TGF-β signaling pathway, trigger the activation of MAPK and AKT signaling pathways and promote the proliferation and metastasis of OSCC. b Mesenchymal stem cell (MSC)-derived exosomal FGF-19 induces the EMT via the FGF-19/FGFR-4 signaling pathway and promotes tumor cell progression. c HPV and EBV can hijack cancer-derived EV production to regulate cell-to-cell communication and package onco-proteins or virus-coding miRNAs, such as E6/E7, MUC16, LMP1, EGFR, and miRNA-BART, which modulate the TME and promote tumor development. EVs from the saliva d and circulating blood e of patients with HNCs can be used not only as potential biomarkers to reflect the clinical stage of tumor pathology but also as carriers of active molecules involved in tumorigenesis

Candidate Homo sapiens genes, from OCR of the figure and alias matching: FGF19, CD63, MUC16, SIRPA, EGFR, HOTAIR
